PGRMC2 (progesterone receptor membrane component 2)
Signalling relations curated in SPIKE. Organism: Homo sapiens.

- Interacts with: IKBKE (Y2H) [PMID 17145710, 17353931]